# Dutogliptin (USAN)
KEGG drug D09333

[Properties]
  Formula: C10H20BN3O3
  Exact mass: 241.1598
  Mol weight: 241.10

[Efficacy]
  Antidiabetic, Dipeptidyl peptidase-4 (DPP-4) inhibitor

[Targets]
  DPP4 (CD26)

[Pathways of the targets]
  Protein digestion and absorption (hsa04974)

[Class]
  Antidiabetic agent
  DG02044  Hypoglycemic agent
  DG01601  DPP-4 inhibitor

[Classification]
  Drug groups > Antidiabetic agent > DG02044  Hypoglycemic agent > DG01601  DPP-4 inhibitor > DG01282  Dutogliptin
  Target-based classification of drugs > Peptidases and inhibitors > Serine peptidases > Prolyl oligopeptidase family > DPP4 (CD26)

[Comment]
  Treatment of type 2 diabetes
  Chemical structure group: DG01282

[Cross-references]
  CAS: 852329-66-9
  PubChem: 96026013
